Reaction: Polyphosphate (MNXM731411) + H2O (WATER) = Oligophosphate (MNXM731412)
Not balanced or not checked.

The same reaction in each source database:
- ModelSEED: H2O + Polyphosphate = Oligophosphate

Names: Polyphosphate polyphosphohydrolase; endopolyphosphatase
EC numbers: 3.6.1.10 (endopolyphosphatase)
Source identifiers: ModelSEED rxn05757
MetaNetX MNXR140046
